PRPF8: innate immunity interactions
Curated in InnateDB. Organism: Homo sapiens.

- EED interacts with PRPF8 (physical association). anti bait coimmunoprecipitation, epithelial cell, prostate gland, PMID 24457600; affinity chromatography technology, PMID 24457600
- RNF2 interacts with PRPF8 (physical association). anti bait coimmunoprecipitation, epithelial cell, prostate gland, PMID 24457600; affinity chromatography technology, PMID 24457600
- SUZ12 interacts with PRPF8 (physical association). anti bait coimmunoprecipitation, epithelial cell, prostate gland, PMID 24457600; affinity chromatography technology, PMID 24457600